Possible Homo sapiens genes, matched automatically to the figure's text: TBP, ATM, ATF3, ATF4, ATR, ENDOG, MDM2, BID, BAX, MEI1, CDK2
Possible Mus musculus genes, matched automatically to the figure's text: Tbp, Atm, Atf3, Atf4, Atr, Endog, Mdm2, Bid, Bax, Mei1, Cdk2

Caption: Three kinases, ataxia telangiectasia-mutated protein (ATM), Rad3-related protein (ATR), and DNA-dependent protein kinase (DNA-PK), participate in regulation of the response to DNA damage. Active ATM, ATR, and DNA-PK phosphorylate checkpoint kinases Chk1 and/or Chk2, which block activity of Cdc25, a positive regulator of the cell cycle progression. ATM and ATR are able to activate the p38MAPK/MK2 complex, causing the cell cycle arrest []. If DNA damage is repaired, the cell has a chance to restart the cell cycle. If DNA breaks are extensive, the mechanisms of a protection from mutation accumulation and malignant transformation are triggered. Cisplatin-triggered activation of ERKs promotes phosphorylation of p53, which results in overexpression of p21, GADD45, and Mdm2 proteins [], launching the cell cycle arrest and repair of DNA damage. ERKs also mediate activation of RSK, 90 kDa ribosomal S6 kinase, which promotes proliferation, survival and metastasis []. Cisplatin induces stabilization of p18 (Hamlet), a substrate of p38 kinase. These events induce the cell cycle arrest and p53-dependent activation of PUMA-α and NOXA [–]. In addition, cisplatin-induced c-Abl upregulation is controlled by MMR proteins and induces p73-dependent activation of PUMA-α transcription. PUMA-α localizes in mitochondria, interacts with and antagonizes an antiapoptotic protein Bcl-XL []. Blockage of Bcl-XL function by PUMA-α gives way to Bax and Bak to change their conformation and form pores in the outer mitochondrial membrane, leading to the cytochrome c release into cytosol, apoptosome formation, subsequent caspase activation, and subsequent apoptosis [, ]. NOXA can be induced by cisplatin treatment in a p53-dependent and independent manner – the last is provided by transcription factors ATF3 and ATF4 []. Moreover, cisplatin-mediated caspase-2 activation could lead to the release of apoptosis-inducing factor (AIF) and Endo G from mitochondria. AIF, then translocates to the nucleus to induce cell death in a caspase-independent way [–]. Dashed arrows demonstrate translocation. Different apoptotic pathways are highlighted in different colors: DNA damage response pathway is marked in red; p53/p63/p73-dependent apoptosis is marked in blue; intrinsic apoptotic pathway—in green; caspase-independent apoptosis—in purple.
Paper: Platinum drugs and taxanes: can we overcome resistance?. Elena V. Sazonova, et al. Cell Death Discov. 2021;7:155. PMC8257727, F1
Pathway figure: Signal transduction cascades mediating cisplatin-induced apoptosis (for details see in the text)
